KEGG pathway: Tyrosine metabolism

107 reactions in ModelSEED biochemistry, ordered through shared intermediates.

1. rxn00508 | Succinate-semialdehyde:NAD+ oxidoreductase | H2O + NAD + 4-Oxobutanoate => NADH + Succinate + 2 H+ | EC 1.2.1.16, 1.2.1.24; dG'0 -8.0 +/- 0.7 kcal/mol (eQuilibrator)
2. rxn00509 | Succinate-semialdehyde:NADP+ oxidoreductase | H2O + NADP + 4-Oxobutanoate => NADPH + Succinate + 2 H+ | EC 1.2.1.16, 1.2.1.79; dG'0 -8.0 +/- 0.7 kcal/mol (eQuilibrator)
3. rxn02295 | R03208 | H2O2 + 2 L-Diiodotyrosine => 2 H2O + T4 + Dehydroalanine | EC 1.11.1.8
4. rxn02363 | 3-Hydroxyphenylacetate,NADH:oxygen oxidoreductase (3-hydroxylating) | NADH + O2 + H+ + 3-Hydroxyphenylacetate => H2O + NAD + Homoprotocatechuate | EC 1.14.13.3, 1.14.14.9
5. rxn02366 | 3,4-Dihydroxyphenylacetate:oxygen 2,3-oxidoreductase (decyclizing) | O2 + Homoprotocatechuate => H+ + 5-Carboxymethyl-2-hydroxymuconic semialdehyde | EC 1.13.11.15
6. rxn03055 | 5-carboxymethyl-2-hydroxymuconic-semialdehyde:NAD+ oxidoreductase | H2O + NAD + 5-Carboxymethyl-2-hydroxymuconic semialdehyde => NADH + 2 H+ + 5-Carboxymethyl-2-hydroxymuconate | EC 1.1.1.312, 1.2.1.45, 1.2.1.60; dG'0 -9.3 +/- 0.4 kcal/mol (eQuilibrator)
7. rxn03040 | 5-Carboxymethyl-2-hydroxymuconate delta2,delta4-2-oxo,delta3-isomerase | 5-Carboxymethyl-2-hydroxymuconate <=> 5-Carboxy-2-oxohept-3-enedioate | EC 5.3.3.10; dG'0 -3.0 +/- 0.4 kcal/mol (eQuilibrator)
8. rxn03041 | 5-oxopent-3-ene-1,2,5-tricarboxylate carboxy-lyase | H+ + 5-Carboxy-2-oxohept-3-enedioate => CO2 + 2-Hydroxyhepta-2,4-dienedioate | EC 4.1.1.68
9. rxn04706 | 2,4-dihydroxyhept-2-enedioate hydro-lyase | H2O + 2-Hydroxyhepta-2,4-dienedioate <=> 2,4-Dihydroxyhept-2-enedioate | EC 4.2.1.-; dG'0 -0.6 +/- 0.4 kcal/mol (eQuilibrator)
10. rxn02883 | R04132 | H2O + 2-Oxohept-3-enedioate <=> 2,4-Dihydroxyhept-2-enedioate | EC 4.2.1.-; dG'0 3.3 +/- 0.4 kcal/mol (eQuilibrator)
11. rxn01203 | R01647 | Pyruvate + 4-Oxobutanoate <=> 2,4-Dihydroxyhept-2-enedioate | EC 4.1.2.-; dG'0 2.1 +/- 0.5 kcal/mol (eQuilibrator)
12. rxn02610 | L-Dopachrome delta7-delta2-isomerase | L-Dopachrome => DHICA | EC 5.3.3.12
13. rxn14143 | 5,6-Dihydroxyindole-2-carboxylate:oxygen oxidoreductase | O2 + 2 DHICA => 2 H2O + 2 5,6-Indolequinone-2-carboxylic acid | EC 1.14.18.-
14. rxn15631 | R06612 | 5,6-Indolequinone-2-carboxylic acid <=> Eumelanin
15. rxn02611 | R03674 | H+ + L-Dopachrome => CO2 + DHI
16. rxn03337 | 5,6-dihydroxyindole:oxygen oxidoreductase | O2 + 2 DHI => 2 H2O + 2 Indole-5,6-quinone | EC 1.14.18.1
17. rxn15499 | R04886 | O2 + Indole-5,6-quinone <=> H2O + Eumelanin
18. rxn02771 | R03943 | S-Adenosyl-homocysteine + H+ + Hordenine => S-Adenosyl-L-methionine + N-Methyltyramine | EC 2.1.1.-
19. rxn02885 | R04134 | 2-Oxohept-3-enedioate <=> 2-Hydroxyhepta-2,4-dienedioate | EC 5.3.2.M1, 5.3.3.-; dG'0 3.9 +/- 0.2 kcal/mol (eQuilibrator)
20. rxn02996 | 4-Hydroxyphenylethanol:NAD+ oxidoreductase | NAD + Tyrosol <=> NADH + H+ + 4-Hydroxyphenylacetaldehyde | EC 1.1.1.1, 1.1.1.90; dG'0 6.9 +/- 0.3 kcal/mol (eQuilibrator)
21. rxn01943 | 4-Hydroxyphenylacetaldehyde:NAD+ oxidoreductase | H2O + NAD + 4-Hydroxyphenylacetaldehyde => NADH + 2 H+ + 4-Hydroxyphenylacetate | EC 1.2.1.29, 1.2.1.5, 1.2.1.53; dG'0 -8.6 +/- 0.4 kcal/mol (eQuilibrator)
22. rxn01820 | 4-hydroxyphenylacetate,NADH:oxygen oxidoreductase (1-hydroxylating) | NADH + O2 + H+ + 4-Hydroxyphenylacetate => H2O + NAD + Homogentisate | EC 1.14.13.18
23. rxn01824 | R02518 | NADPH + O2 + Homogentisate => H2O + NADP + CO2 + Gentisate aldehyde | EC 4.1.1.-
24. rxn01918 | Gentisate aldehyde:NAD+ oxidoreductase | H2O + NAD + Gentisate aldehyde => NADH + 2 H+ + Gentisate | EC 1.2.1.29; dG'0 -8.5 +/- 0.4 kcal/mol (eQuilibrator)
25. rxn01803 | Gentisate carboxy-lyase | H+ + Gentisate => CO2 + Quinol | EC 4.1.1.62
26. rxn03153 | 3,4-Dihydroxy-L-phenylalanine:oxygen 4,5-oxidoreductase (recyclizing) | NADH + H+ + Stizolobate => NAD + 4-(L-Alanin-3-yl)-2-hydroxy-cis,cis-muconate 6-semialdehyde | EC 1.13.11.29
27. rxn03154 | 3,4-Dihydroxy-L-phenylalanine:oxygen 4,5-oxidoreductase (recyclizing) | NADPH + H+ + Stizolobate => NADP + 4-(L-Alanin-3-yl)-2-hydroxy-cis,cis-muconate 6-semialdehyde | EC 1.13.11.29
28. rxn03155 | 3,4-Dihydroxy-L-phenylalanine:oxygen 2,3-oxidoreductase (recyclizing) | NADH + H+ + Stizolobinate => NAD + 5-(L-Alanin-3-yl)-2-hydroxy-cis,cis-muconate 6-semialdehyde | EC 1.13.11.30
29. rxn03156 | 3,4-Dihydroxy-L-phenylalanine:oxygen 2,3-oxidoreductase (recyclizing) | NADPH + H+ + Stizolobinate => NADP + 5-(L-Alanin-3-yl)-2-hydroxy-cis,cis-muconate 6-semialdehyde | EC 1.13.11.30
30. rxn03333 | 3,4-dihydroxyphenylethyleneglycol:NAD+ oxidoreductase | NAD + 3,4-Dihydroxyphenylethyleneglycol <=> NADH + H+ + 3,4-Dihydroxymandelaldehyde | EC 1.1.1.1; dG'0 6.8 +/- 0.3 kcal/mol (eQuilibrator)
31. rxn03335 | 3,4-Dihydroxymandelaldehyde:NAD+ oxidoreductase | H2O + NAD + 3,4-Dihydroxymandelaldehyde => NADH + 2 H+ + Dihydroxymandelic acid | EC 1.2.1.3, 1.2.1.5; dG'0 -8.4 +/- 0.4 kcal/mol (eQuilibrator)
32. rxn03339 | S-Adenosyl-L-methionine:catechol O-methyltransferase | S-Adenosyl-L-methionine + Dihydroxymandelic acid <=> S-Adenosyl-homocysteine + H+ + Vanillylmandelic acid | EC 2.1.1.6
33. rxn03334 | S-Adenosyl-L-methionine:catechol O-methyltransferase | S-Adenosyl-L-methionine + 3,4-Dihydroxyphenylethyleneglycol <=> S-Adenosyl-homocysteine + H+ + 3-Methoxy-4-hydroxyphenylethyleneglycol | EC 2.1.1.6
34. rxn06359 | 4-chlorophenylacetate,NADH:oxygen oxidoreductase (3,4-hydroxylating, dechlorinating) | NADH + O2 + 4-Chlorophenylacetate => NAD + Cl- + Homoprotocatechuate | EC 1.14.12.9
35. rxn02367 | S-Adenosyl-L-methionine:catechol O-methyltransferase | S-Adenosyl-L-methionine + Homoprotocatechuate <=> S-Adenosyl-homocysteine + H+ + Homovanillate | EC 2.1.1.25, 2.1.1.6
36. rxn06542 | R03973 | H+ + L-Diiodotyrosine + HI <=> I2 + 3-Iodo-L-tyrosine | EC 1.11.1.8
37. rxn02779 | R03953 | H2O2 + L-Diiodotyrosine + 3-Iodo-L-tyrosine => 2 H2O + Dehydroalanine + T3 | EC 1.11.1.8
38. rxn11646 | UDP-glucose:4-hydroxyphenylethanol 1-O-beta-D-glucosyltransferase | UDP-glucose + Tyrosol <=> UDP + H+ + Salidroside | EC 2.4.1.-; dG'0 -3.0 +/- 0.6 kcal/mol (eQuilibrator)
39. rxn39438 | unnamed reaction | H+ + I- + L-Diiodotyrosine <=> I2 + 3-Iodo-L-tyrosine
40. rxn06409 | R03539 | H+ + 3-Iodo-L-tyrosine + HI <=> L-Tyrosine + I2 | EC 1.11.1.8
41. rxn00024 | 1,2-Benzenediol:oxygen oxidoreductase | O2 + 2 L-Tyrosine => 2 L-Dopa | EC 1.10.3.1
42. rxn00036 | 3,4-dihydroxy-L-phenylalanine:oxygen oxidoreductase | O2 + 2 L-Dopa => 2 H2O + 2 Dopaquinone | EC 1.10.3.1
43. rxn11972 | R02962 | Dopaquinone => H+ + Leucodopachrome
44. rxn02609 | R03672 | L-Dopa + L-Dopachrome <=> Dopaquinone + Leucodopachrome
45. rxn15819 | R08848 | L-Cysteine + Dopaquinone <=> Cysteinyldopa
46. rxn15820 | R08849 | Cysteinyldopa <=> Phaeomelanin
47. rxn00033 | 4-hydroxyphenylpyruvate:oxygen oxidoreductase (decarboxylating) | O2 + 2 p-hydroxyphenylpyruvate => 2 CO2 + 2 4-Hydroxyphenylacetate | EC 1.2.3.13
48. rxn01822 | 4-hydroxyphenylacetate,NADPH:oxygen oxidoreductase (1-hydroxylating) | NADPH + O2 + H+ + 4-Hydroxyphenylacetate => H2O + NADP + Homogentisate | EC 1.14.13.18
49. rxn01825 | Homogentisate:oxygen 1,2-oxidoreductase (decyclizing) | O2 + Homogentisate => H+ + 4-Maleylacetoacetate | EC 1.13.11.5
50. rxn02276 | 4-Maleylacetoacetate cis-trans-isomerase | 4-Maleylacetoacetate <=> Fumarylacetoacetate | EC 5.2.1.2; dG'0 -0.0 +/- 0.0 kcal/mol (eQuilibrator)
51. rxn00993 | 4-fumarylacetoacetate fumarylhydrolase | H2O + Fumarylacetoacetate => H+ + Fumarate + Acetoacetate | EC 3.7.1.2
52. rxn00521 | L-tyrosine phenol-lyase (deaminating; pyruvate-forming) | H2O + L-Tyrosine => NH3 + Pyruvate + Phenol | EC 4.1.99.2
53. rxn16114 | L-tyrosine:pyruvate aminotransferase | Pyruvate + L-Tyrosine <=> L-Alanine + p-hydroxyphenylpyruvate | EC 2.6.1.58; dG'0 0.1 +/- 0.5 kcal/mol (eQuilibrator)
54. rxn01827 | 4-Hydroxyphenylpyruvate:oxygen oxidoreductase (hydroxylating,decarboxylating) | O2 + p-hydroxyphenylpyruvate => CO2 + Homogentisate | EC 1.13.11.27
55. rxn01826 | R02520 | O2 + H+ + Homogentisate => H2O + CO2 + Gentisate aldehyde | EC 1.13.12.-
56. rxn01920 | R02657 | H2O + O2 + Gentisate aldehyde => H2O2 + H+ + Gentisate | EC 1.2.3.1
57. rxn01919 | Gentisate:oxygen 1,2-oxidoreductase (decyclizing) | O2 + Gentisate => H+ + Maleylpyruvate | EC 1.13.11.4
58. rxn02728 | 3-Maleylpyruvate cis-trans-isomerase | Maleylpyruvate <=> 3-Fumarylpyruvate | EC 5.2.1.2, 5.2.1.4; dG'0 -0.0 +/- 0.0 kcal/mol (eQuilibrator)
59. rxn00801 | 3-fumarylpyruvate fumarylhydrolase | H2O + 3-Fumarylpyruvate => Pyruvate + H+ + Fumarate | EC 3.7.1.-, 3.7.1.20, 3.7.1.5
60. rxn00522 | L-Tyrosine:oxygen oxidoreductase (deaminating) | H2O + O2 + L-Tyrosine => NH3 + H2O2 + p-hydroxyphenylpyruvate | EC 1.4.3.2
61. rxn02392 | 4-hydroxyphenyllactate:NAD+ oxidoreductase | NADH + H+ + p-hydroxyphenylpyruvate => NAD + HPL | EC 1.1.1.222, 1.1.1.237; dG'0 -8.3 +/- 2.1 kcal/mol (dGPredictor)
62. rxn00524 | L-Tyrosine:oxygen oxidoreductase | O2 + 2 H+ + L-Tyrosine => H2O + L-Dopa | EC 1.14.18.1
63. rxn01494 | 3,4-Dihydroxy-L-phenylalanine:oxygen 4,5-oxidoreductase (recyclizing) | O2 + L-Dopa => H+ + 4-(L-Alanin-3-yl)-2-hydroxy-cis,cis-muconate 6-semialdehyde | EC 1.13.11.-, 1.13.11.29
64. rxn00527 | L-tyrosine:2-oxoglutarate aminotransferase | 2-Oxoglutarate + L-Tyrosine <=> L-Glutamate + p-hydroxyphenylpyruvate | EC 2.6.1.1, 2.6.1.5, 2.6.1.57, 2.6.1.9; dG'0 0.1 +/- 0.0 kcal/mol (openTECR)
65. rxn02394 | 4-Hydroxyphenyllactate:NADP+ oxidoreductase | NADPH + H+ + p-hydroxyphenylpyruvate => NADP + HPL | EC 1.1.1.222, 1.1.1.237; dG'0 -8.3 +/- 2.1 kcal/mol (dGPredictor)
66. rxn00529 | L-tyrosine carboxy-lyase (tyramine-forming) | H+ + L-Tyrosine => CO2 + Tyramine | EC 4.1.1.25, 4.1.1.28
67. rxn01715 | Tyramine:oxygen oxidoreductase(deaminating)(flavin-containing) | H2O + O2 + Tyramine => NH3 + H2O2 + 4-Hydroxyphenylacetaldehyde | EC 1.4.3.21, 1.4.3.4, 1.4.3.6, 1.4.9.2, 1.4.99.4
68. rxn01944 | 4-Hydroxyphenylacetaldehyde:NADP+ oxidoreductase | H2O + NADP + 4-Hydroxyphenylacetaldehyde => NADPH + 2 H+ + 4-Hydroxyphenylacetate | EC 1.2.1.5; dG'0 -8.6 +/- 0.4 kcal/mol (eQuilibrator)
69. rxn01945 | 4-hydroxyphenylacetate,NADH:oxygen oxidoreductase (3-hydroxylating) | NADH + O2 + H+ + 4-Hydroxyphenylacetate => H2O + NAD + Homoprotocatechuate | EC 1.14.13.3, 1.14.14.9
70. rxn00530 | L-tyrosine ammonia-lyase (trans-p-hydroxycinnamate-forming) | L-Tyrosine => NH3 + 4-Coumarate | EC 4.3.1.23, 4.3.1.25
71. rxn00531 | L-Tyrosine 2,3-aminomutase | L-Tyrosine => beta-Tyrosine | EC 5.4.3.6
72. rxn01326 | L-Tyrosine,tetrahydrobiopterin:oxygen oxidoreductase (3-hydroxylating) | O2 + L-Tyrosine + Tetrahydrobiopterin => H2O + Dihydrobiopterin + L-Dopa | EC 1.14.16.2
73. rxn01495 | 3,4-Dihydroxy-L-phenylalanine:oxygen 2,3-oxidoreductase (recyclizing) | O2 + L-Dopa => H+ + 5-(L-Alanin-3-yl)-2-hydroxy-cis,cis-muconate 6-semialdehyde | EC 1.13.11.30
74. rxn01496 | 3,4-Dihydroxy-L-phenylalanine:2-oxoglutarate aminotransferase | 2-Oxoglutarate + L-Dopa <=> L-Glutamate + 3-(3,4-Dihydroxyphenyl)pyruvate | EC 2.6.1.49; dG'0 -1.6 +/- 0.5 kcal/mol (eQuilibrator)
75. rxn03267 | Phenylacetyl-CoA:L-glutamine alpha-N-phenylacetyltransferase | L-Glutamate + 4-Hydroxyphenylacetyl-CoA <=> CoA + H+ + p-Hydroxyphenylacetylglutamate | EC 2.3.1.14
76. rxn01497 | L-Tyrosine,L-dopa:oxygen oxidoreductase | O2 + L-Tyrosine => H2O + Dopaquinone | EC 1.10.3.1, 1.14.18.1
77. rxn01499 | 3,4-Dihydroxy-L-phenylalanine carboxy-lyase | H+ + L-Dopa => CO2 + Dopamine | EC 4.1.1.25, 4.1.1.28
78. rxn01839 | 3,4-dihydroxyphenetylamine,ascorbate:oxygen oxidoreductase (beta-hydroxylating) | O2 + L-Ascorbate + H+ + Dopamine => H2O + Dehydroascorbate + Arterenol | EC 1.14.17.1
79. rxn01836 | 4-[(1R)-2-Amino-1-hydroxyethyl]-1,2-benzenediol:oxygen oxidoreductase(deaminating)(flavin-containing) | H2O + O2 + Arterenol => NH3 + H2O2 + 3,4-Dihydroxymandelaldehyde | EC 1.4.3.4
80. rxn03336 | 3,4-Dihydroxymandelaldehyde:NADP+ oxidoreductase | H2O + NADP + 3,4-Dihydroxymandelaldehyde => NADPH + 2 H+ + Dihydroxymandelic acid | EC 1.2.1.5; dG'0 -8.4 +/- 0.4 kcal/mol (eQuilibrator)
81. rxn01717 | S-Adenosyl-L-methionine:tyramine N-methyltransferase | S-Adenosyl-L-methionine + Tyramine <=> S-Adenosyl-homocysteine + H+ + N-Methyltyramine | EC 2.1.1.27
82. rxn01837 | S-Adenosyl-L-methionine:phenylethanolamine N-methyltransferase | S-Adenosyl-L-methionine + Arterenol <=> S-Adenosyl-homocysteine + H+ + L-Adrenaline | EC 2.1.1.28
83. rxn02087 | 4-[(1R)-1-Hydroxy-2-(methylamino)ethyl]-1,2-benzenediol:oxygen oxidoreductase(deaminating)(flavin-containing) | H2O + O2 + L-Adrenaline => H2O2 + Methanamine + 3,4-Dihydroxymandelaldehyde | EC 1.4.3.4
84. rxn01838 | S-Adenosyl-L-methionine:catechol O-methyltransferase | S-Adenosyl-L-methionine + Arterenol <=> S-Adenosyl-homocysteine + H+ + L-Normetanephrine | EC 2.1.1.6
85. rxn03345 | L-Normetanephrine:oxygen oxidoreductase (deaminating) (copper-containing) | H2O + O2 + L-Normetanephrine => NH3 + H2O2 + 3-Methoxy-4-hydroxyphenylglycolaldehyde | EC 1.4.3.4
86. rxn03343 | 3-Methoxy-4-hydroxyphenylglycolaldehyde:NAD+ oxidoreductase | H2O + NAD + 3-Methoxy-4-hydroxyphenylglycolaldehyde => NADH + 2 H+ + Vanillylmandelic acid | EC 1.2.1.3, 1.2.1.5; dG'0 -8.5 +/- 0.4 kcal/mol (eQuilibrator)
87. rxn01946 | 4-Hydroxyphenylacetate:CoA ligase (AMP-forming) | ATP + CoA + 4-Hydroxyphenylacetate <=> PPi + AMP + 4-Hydroxyphenylacetyl-CoA | EC 6.2.1.-; dG'0 -2.8 +/- 0.4 kcal/mol (eQuilibrator)
88. rxn03268 | R04777 | Glycine + 4-Hydroxyphenylacetyl-CoA <=> CoA + H+ + p-Hydroxyphenylacetylglycine | EC 2.3.1.-; dG'0 -4.4 +/- 0.7 kcal/mol (eQuilibrator)
89. rxn02088 | S-Adenosyl-L-methionine:catechol O-methyltransferase | S-Adenosyl-L-methionine + L-Adrenaline <=> S-Adenosyl-homocysteine + H+ + L-Metanephrine | EC 2.1.1.6
90. rxn03346 | L-Metanephrine:oxygen oxidoreductase (deaminating) (flavin-containing) | H2O + O2 + L-Metanephrine => H2O2 + Methanamine + 3-Methoxy-4-hydroxyphenylglycolaldehyde | EC 1.4.3.4
91. rxn03344 | 3-Methoxy-4-hydroxyphenylglycolaldehyde:NADP+ oxidoreductase | H2O + NADP + 3-Methoxy-4-hydroxyphenylglycolaldehyde => NADPH + 2 H+ + Vanillylmandelic acid | EC 1.2.1.5; dG'0 -8.5 +/- 0.4 kcal/mol (eQuilibrator)
92. rxn02364 | 3,4-Dihydroxyphenylacetaldehyde:NAD+ oxidoreductase | H2O + NAD + Protocatechuatealdehyde => NADH + 2 H+ + Homoprotocatechuate | EC 1.2.1.29, 1.2.1.3, 1.2.1.5; dG'0 -8.6 +/- 0.4 kcal/mol (eQuilibrator)
93. rxn02365 | 3,4-Dihydroxyphenylacetaldehyde:NADP+ oxidoreductase | H2O + NADP + Protocatechuatealdehyde => NADPH + 2 H+ + Homoprotocatechuate | EC 1.2.1.5; dG'0 -8.6 +/- 0.4 kcal/mol (eQuilibrator)
94. rxn02396 | 4-hydroxyphenylpyruvate carboxy-lyase | H+ + p-hydroxyphenylpyruvate => CO2 + 4-Hydroxyphenylacetaldehyde | EC 4.1.1.80
95. rxn02397 | 3-(4-Hydroxyphenyl)pyruvate keto-enol-isomerase | p-hydroxyphenylpyruvate <=> 4-Hydroxy-enol-phenylpyruvate | EC 5.3.2.1
96. rxn02419 | 4-Hydroxyphenyllactate:NAD+ oxidoreductase | NAD + 3-(3,4-Dihydroxyphenyl)lactate <=> NADH + H+ + 3-(3,4-Dihydroxyphenyl)pyruvate | EC 1.1.1.237; dG'0 6.4 +/- 0.3 kcal/mol (eQuilibrator)
97. rxn02420 | Caffeoyl-CoA:3-(3,4-dihydroxyphenyl)lactate 2'-O-caffeoyltransferase | Caffeoyl-CoA + 3-(3,4-Dihydroxyphenyl)lactate <=> CoA + Rosmarinate | EC 2.3.1.140; dG'0 -1.5 +/- 0.6 kcal/mol (eQuilibrator)
98. rxn02993 | 4-(2-Aminoethyl)-1,2-benzenediol:oxygen oxidoreductase(deaminating)(flavin-containing) | H2O + O2 + Dopamine => NH3 + H2O2 + Protocatechuatealdehyde | EC 1.4.3.21, 1.4.3.4, 1.4.3.6, 1.4.9.2, 1.4.99.4
99. rxn02994 | S-Adenosyl-L-methionine:catechol O-methyltransferase | S-Adenosyl-L-methionine + Dopamine <=> S-Adenosyl-homocysteine + H+ + 3-Methoxytyramine | EC 2.1.1.6
100. rxn03342 | 3-Methoxytyramine:oxygen oxidoreductase (deaminating) (copper-containing) | H2O + O2 + 3-Methoxytyramine => NH3 + H2O2 + 3-Methoxy-4-hydroxyphenylacetaldehyde | EC 1.4.3.4
101. rxn03340 | 3-Methoxy-4-hydroxyphenylacetaldehyde:NAD+ oxidoreductase | H2O + NAD + 3-Methoxy-4-hydroxyphenylacetaldehyde => NADH + 2 H+ + Homovanillate | EC 1.2.1.5; dG'0 -8.6 +/- 0.4 kcal/mol (eQuilibrator)
102. rxn03056 | 5-carboxymethyl-2-hydroxymuconic-semialdehyde:NADP+ oxidoreductase | H2O + NADP + 5-Carboxymethyl-2-hydroxymuconic semialdehyde => NADPH + 2 H+ + 5-Carboxymethyl-2-hydroxymuconate | EC 1.1.1.312, 1.2.1.45; dG'0 -9.3 +/- 0.4 kcal/mol (eQuilibrator)
103. rxn03341 | 3-Methoxy-4-hydroxyphenylacetaldehyde:NADP+ oxidoreductase | H2O + NADP + 3-Methoxy-4-hydroxyphenylacetaldehyde => NADPH + 2 H+ + Homovanillate | EC 1.2.1.5; dG'0 -8.6 +/- 0.4 kcal/mol (eQuilibrator)
104. rxn14069 | 3,4-dihydroxy-L-phenylalanine ammonia-lyase (3,4-dihydroxyphenylpropanoate-forming) | NADH + H+ + L-Dopa => NAD + NH3 + Dihydrocaffeic acid | EC 4.3.1.22; dG'0 -12.9 +/- 0.5 kcal/mol (eQuilibrator)
105. rxn15818 | R08847 | Dihydrocaffeic acid => 3-(3,4-Dihydroxyphenyl)lactate
106. rxn16671 | L-Tyrosine:NAD+ oxidoreductase (deaminating) | H2O + NAD + L-Tyrosine <=> NADH + NH3 + H+ + p-hydroxyphenylpyruvate | EC 1.4.1.20; dG'0 10.1 +/- 0.6 kcal/mol (eQuilibrator)
107. rxn39404 | unnamed reaction | H+ + I- + 3-Iodo-L-tyrosine <=> L-Tyrosine + I2